Organism: Homo sapiens
Source: Exocarta, tissue

Members (2008):
- 2, A2M, AARS1, AASDHPPT, ABCB6, ABCC1, ABCC4, ABCC5, ABCE1, ABCF1, ABHD17B, ABI1, ABI2, ACAA2, ACACA, ACAT2, ACBD3, ACE2, ACLY, ACO1, ACOT1, ACOT7, ACP1, ACP2, ACSL3, ACSL4, ACSS2, ACTB, ACTBL2, ACTC1, ACTL6A, ACTN1, ACTN4, ACTR10, ACTR1A, ACTR1B, ACTR2, ACTR3, ACVR1B, ADA, ADAM10, ADAM15, ADAM17, ADAM9, ADAR, ADCY6, ADCY9, ADD1, ADGRE5, ADGRG1
- ADGRL2, ADGRL3, ADH5, ADK, ADRM1, ADSL, ADSS2, AFDN, AGK, AGL, AGRN, AGTRAP, AHCY, AHCYL1, AHNAK, AHNAK2, AHSA1, AIDA, AIMP1, AIMP2, AK1, AK2, AKR1A1, AKR1B1, AKR1C1, AKR7A2, AKT1, AKT2, ALCAM, ALDH16A1, ALDH18A1, ALDH1A1, ALDH3B1, ALDH7A1, ALDH9A1, ALDOA, ALDOC, ALPL, ANAPC5, ANGPTL2, ANK1, ANKFY1, ANO6, ANP32A, ANPEP, ANTXR1, ANXA1, ANXA11, ANXA2, ANXA3
- ANXA4, ANXA5, ANXA6, ANXA7, AP1B1, AP1G1, AP1M1, AP1M2, AP2A1, AP2A2, AP2B1, AP2M1, AP3B1, AP3D1, AP3M1, APEH, APEX1, APH1A, APLP2, APMAP, APOB, APOE, APP, APPL2, APRT, AQP5, ARAP1, ARF1, ARF4, ARF5, ARF6, ARFIP1, ARHGAP1, ARHGAP8, ARHGDIA, ARHGDIB, ARHGEF16, ARHGEF39, ARHGEF7, ARL1, ARL15, ARL3, ARL6IP1, ARL6IP5, ARL8A, ARMT1, ARPC1A, ARPC1B, ARPC2, ARPC3
- ARPC4, ARPC5L, ARRDC1, ARSB, ARVCF, ASAH1, ASL, ASMTL, ASNS, ASS1, ATIC, ATL2, ATL3, ATP11A, ATP11C, ATP13A3, ATP1A1, ATP1B1, ATP1B3, ATP2A2, ATP2B1, ATP2B2, ATP2B4, ATP2C1, ATP5F1A, ATP5F1B, ATP5PO, ATP6AP1, ATP6V0A1, ATP6V0A2, ATP6V0D1, ATP6V1A, ATP6V1B2, ATP6V1C1, ATP6V1D, ATP6V1E1, ATP6V1H, ATP7A, ATP7B, ATP8B1, ATP9A, ATRN, B3GAT3, B4GALT1, B4GALT5, B4GALT7, BABAM1, BAG2, BAG5, BAG6
- BAIAP2, BAIAP2L1, BAIAP2L2, BASP1, BCAM, BCAP31, BIN1, BLK, BLMH, BLVRA, BMPR2, BPNT1, BPNT2, BRIX1, BROX, BSG, BST2, BTN2A1, BUB3, BZW1, BZW2, C3, C4A, C4B, C6orf163, C9, CA12, CA2, CAB39, CACNA2D1, CACYBP, CAD, CALM1, CALM2, CALM3, CALR, CALU, CAMK2D, CAND1, CANT1, CAP1, CAPG, CAPN1, CAPN2, CAPN5, CAPNS1, CAPRIN1, CAPZA1, CAPZA2, CAPZB
- CARHSP1, CARMIL1, CARS1, CASK, CAT, CAV1, CAVIN1, CBR1, CBS, CBX3, CBX5, CC2D1A, CC2D1B, CCAR2, CCDC175, CCDC25, CCDC50, CCNY, CCS, CCT2, CCT3, CCT4, CCT5, CCT6A, CCT7, CD109, CD151, CD200, CD24, CD276, CD2AP, CD44, CD46, CD47, CD58, CD63, CD81, CD82, CD9, CD99, CDC37, CDC42, CDC42BPB, CDCP1, CDH1, CDH2, CDH6, CDK1, CDK3, CDK4
- CDK5, CDK9, CDV3, CELF1, CEP55, CFAP298, CFL1, CFL2, CHD4, CHMP1A, CHMP1B, CHMP2A, CHMP2B, CHMP3, CHMP4A, CHMP4B, CHMP5, CHMP6, CHORDC1, CHP1, CKAP4, CKAP5, CKB, CKMT1A, CLCN3, CLCN4, CLCN5, CLDN1, CLDN3, CLDN4, CLDN5, CLDN6, CLDND1, CLIC1, CLIC4, CLIC5, CLINT1, CLN3, CLNS1A, CLTA, CLTB, CLTC, CLTRN, CLU, CMPK1, CNDP2, CNKSR3, CNN2, CNN3, CNNM3
- CNNM4, CNOT1, CNP, COASY, COBLL1, COL12A1, COL18A1, COL4A2, COLEC12, COMT, COPA, COPB1, COPB2, COPE, COPG1, COPS2, COPS3, COPS4, COPS5, COPS6, COPS8, CORO1B, CORO1C, CP, CPD, CPM, CPNE1, CPNE2, CPNE3, CPNE8, CPSF1, CPVL, CRAMP1, CRIP2, CRISPLD1, CRK, CRKL, CRYM, CRYZ, CS, CSDE1, CSE1L, CSK, CSNK1A1, CSNK1D, CSNK1G1, CSNK1G3, CSNK2A2, CSPG5, CSRP1
- CSTF3, CTBP1, CTBP2, CTDSP1, CTH, CTNNA1, CTNNB1, CTNND1, CTPS1, CTSC, CTSD, CTSH, CTTN, CUL1, CUL2, CUL4A, CUL4B, CWF19L1, CXADR, CYB5B, CYB5R3, CYFIP1, CYFIP2, CYRIA, CYRIB, CYTH2, CYTH3, DAAM1, DAG1, DARS1, DBN1, DBNL, DCBLD2, DCTN2, DCTPP1, DCXR, DDAH1, DDAH2, DDB1, DDOST, DDR1, DDX1, DDX17, DDX19A, DDX19B, DDX21, DDX39B, DDX3X, DDX4, DDX46
- DDX47, DDX5, DDX6, DEK, DENR, DEPDC1B, DERA, DHX15, DHX36, DHX9, DIAPH1, DIP2B, DIP2C, DLG1, DLG3, DNAAF5, DNAJA1, DNAJA2, DNAJB1, DNAJB11, DNAJC13, DNAJC2, DNAJC5, DNAJC7, DNAJC8, DNAJC9, DNASE1L1, DNM1L, DNM2, DNPEP, DOCK1, DOCK7, DPP3, DPP4, DPP7, DPYSL2, DRG1, DSG2, DSP, DSTN, DTX3L, DTYMK, DUSP3, DYNC1H1, DYNC1I2, DYNC1LI1, DYNC1LI2, ECE1, ECH1, ECPAS
- EDIL3, EEA1, EEF1A1, EEF1A2, EEF1B2, EEF1D, EEF1E1, EEF1G, EEF2, EEFSEC, EFR3A, EFTUD2, EGFL7, EGFR, EHBP1L1, EHD1, EHD3, EHD4, EIF2S1, EIF2S2, EIF2S3, EIF3A, EIF3B, EIF3C, EIF3D, EIF3E, EIF3G, EIF3I, EIF3K, EIF3M, EIF4A1, EIF4A2, EIF4A3, EIF4B, EIF4E, EIF4G1, EIF5, EIF5A, EIF5B, EIF6, ELMO3, ELP1, EMG1, EML4, ENAH, ENO1, ENO2, ENPP1, ENPP4, ENTPD2
- EPB41, EPB41L1, EPB41L2, EPB41L3, EPB41L5, EPCAM, EPHA1, EPHA2, EPHA4, EPHB2, EPHB3, EPHX1, EPPK1, EPRS1, EPS8L1, EPS8L2, ERBB2, ERBB4, ERBIN, ERGIC1, ERGIC2, ERLIN1, ERLIN2, ERMP1, ERP29, ERP44, ESD, ESRP1, ESYT1, ESYT2, ETF1, EVA1B, EXOC1, EXOC2, EXOC3, EXOC4, EXOC5, EXOC6B, EXOC7, EXOC8, EXTL2, EZR, F11R, F3, FAF1, FAH, FAM120A, FAM171A1, FAM171A2, FAM234A
- FAM3C, FAM98A, FARP1, FARSA, FARSB, FAS, FASN, FBL, FBLN1, FBXL20, FBXO17, FCGRT, FDPS, FEN1, FERMT2, FERMT3, FGD4, FGFBP1, FGFR1, FH, FKBP15, FKBP3, FKBP4, FLII, FLNA, FLNB, FLNC, FLOT1, FLOT2, FLVCR1, FMNL2, FN1, FNBP1L, FNTA, FRMD8, FSCN1, FTH1, FUBP1, FUCA2, FUS, FUT8, FZD2, FZD7, G3BP1, G3BP2, G6PD, GAA, GALE, GALNT2, GALNT3
- GALNT7, GANAB, GAPDH, GARS1, GART, GBA1, GBE1, GBF1, GCLM, GCN1, GDA, GDI1, GDPD5, GEMIN5, GET3, GFPT1, GFUS, GGH, GGT1, GID8, GIPC1, GJA1, GJC1, GLA, GLG1, GLMN, GLO1, GLRX3, GLS, GLT8D1, GLUD1, GMDS, GMPPA, GMPPB, GMPR2, GMPS, GNA11, GNA13, GNAI1, GNAI2, GNAI3, GNAQ, GNAS, GNB1, GNB2, GNB4, GNL1, GNPDA1, GNPNAT1, GNS
- GOLGA5, GOLGB1, GOLIM4, GOLM1, GOLM2, GOSR1, GOT1, GPC4, GPC6, GPD1L, GPI, GPNMB, GPR107, GPRC5A, GPS1, GPX4, GRB2, GRHPR, GRID1, GRK6, GRTP1, GSDME, GSK3B, GSN, GSPT2, GSR, GSS, GSTM2, GSTM3, GSTO1, GSTP1, GTF2I, GYS1, H1-0, H1-1, H1-10, H1-2, H1-3, H1-4, H1-5, H2AC18, H2AC4, H2AZ2, H2BC13, H2BC21, H3C15, H4C4, HACD3, HADH, HADHA
- HADHB, HARS1, HAT1, HBA2, HBD, HCFC1, HCK, HDAC2, HDAC3, HDGF, HDLBP, HEBP1, HEG1, HEXA, HEXB, HGS, HK1, HLA-A, HLA-C, HM13, HMBS, HMGA1, HMGA2, HMGB1, HMGB2, HMGCS1, HMOX2, HNRNPA0, HNRNPA1, HNRNPA2B1, HNRNPA3, HNRNPAB, HNRNPC, HNRNPD, HNRNPDL, HNRNPF, HNRNPH1, HNRNPH3, HNRNPK, HNRNPL, HNRNPM, HNRNPR, HNRNPU, HNRNPUL2, HOMER3, HP1BP3, HPRT1, HRAS, HS2ST1, HSD17B10
- HSD17B12, HSD17B4, HSP90AA1, HSP90AB1, HSP90B1, HSPA1A, HSPA1B, HSPA2, HSPA4, HSPA4L, HSPA5, HSPA8, HSPA9, HSPB1, HSPD1, HSPG2, HSPH1, HTATSF1, HTRA1, HUWE1, HYAL2, HYOU1, IARS1, ICAM1, IDE, IDH1, IDH2, IFITM3, IFNGR1, IGF1R, IGF2BP2, IGF2BP3, IGF2R, IGSF3, IGSF8, IL1RAP, ILF2, ILF3, ILK, ILKAP, IMPA2, IMPDH2, INPP5A, INSR, IPO11, IPO4, IPO5, IPO7, IPO9, IQGAP1
- IQGAP2, IQGAP3, IST1, ISYNA1, ITCH, ITGA2, ITGA3, ITGA5, ITGA6, ITGAV, ITGB1, ITGB3, ITGB4, ITGB5, ITGB8, ITIH2, ITM2B, ITM2C, JAG1, JAK1, JPT2, JUP, KARS1, KCT2, KCTD21, KDELR2, KDM1A, KHDRBS1, KHSRP, KIAA0319L, KIAA2013, KIDINS220, KIF13A, KIF13B, KIF23, KIF3A, KIF5B, KIFBP, KIRREL1, KLC1, KLHL14, KLRG2, KPNA1, KPNA2, KPNB1, KRAS, KRT1, KRT10, KRT18, KRT19
- KRT2, KRT6B, KRT7, KRT77, KRT8, KRT9, KTN1, KYAT3, L1CAM, LAD1, LAMA5, LAMB1, LAMB2, LAMC1, LAMP1, LAMP2, LAMTOR1, LANCL1, LANCL2, LAP3, LARS1, LASP1, LDHA, LDHB, LDLR, LGALS3, LGALS3BP, LGR4, LIG1, LIMA1, LIN7C, LLGL2, LMAN1, LMAN2, LMCD1, LMNA, LMNB1, LMNB2, LNPEP, LPP, LRATD2, LRBA, LRP1, LRPPRC, LRRC1, LRRC47, LRRC57, LRRC59, LRRC8A, LRRC8C
- LRRC8D, LRRC8E, LSR, LSS, LTA4H, LTF, LUC7L, LY75, LYN, LYPLA1, LYPLA2, M6PR, MACROH2A1, MACROH2A2, MAGED2, MAN1A2, MAN1B1, MAN2A1, MAN2B1, MAP2K1, MAP2K2, MAP2K4, MAP4, MAP4K4, MAPK1, MAPK3, MAPK8, MAPK9, MAPRE1, MARCKS, MARCKSL1, MARK2, MARK3, MARS1, MAT2A, MATR3, MAVS, MBLAC2, MBNL1, MCAM, MCM2, MCM3, MCM4, MCM5, MCM6, MCM7, MCOLN1, MCTS1, MDH1, MDH2
- MDP1, ME1, MELTF, MEST, MET, METAP2, MFGE8, MGRN1, MGST2, MINDY2, MINK1, MISP, MITD1, MLEC, MMP1, MMP10, MMP14, MMP15, MMS19, MOB1A, MPHOSPH6, MPI, MPP7, MPST, MPZL1, MRI1, MSH2, MSLN, MSN, MST1R, MTA2, MTAP, MTHFD1, MTMR10, MTOR, MTREX, MUC16, MVB12A, MVB12B, MVD, MVK, MVP, MYADM, MYBBP1A, MYH10, MYH14, MYH9, MYL12B, MYL6, MYO18A
- MYO1B, MYO1C, MYO1D, MYO1E, MYOF, NAA10, NAA15, NAE1, NAGA, NAGK, NAMPT, NANS, NAP1L1, NAPA, NAPG, NAPRT, NARS1, NASP, NAT1, NAT10, NCALD, NCAM1, NCAPD2, NCEH1, NCKAP1, NCL, NCS1, NCSTN, NDRG1, NDRG3, NDUFS2, NECTIN2, NEDD4L, NEO1, NF1, NFKB2, NHERF1, NHERF2, NHLRC2, NHSL3, NIBAN1, NIBAN2, NID2, NIF3L1, NIPSNAP1, NIT2, NME1, NMT1, NOMO2, NONO
- NOP58, NOTCH1, NOTCH2, NPC1, NPEPPS, NPM1, NPR1, NPR3, NPTN, NQO1, NRAS, NSDHL, NSF, NSFL1C, NT5C, NT5C2, NT5DC1, NUCB1, NUCB2, NUCKS1, NUDC, NUDT21, NUDT5, NUMA1, NUMB, NUMBL, NUP205, NUP43, NUP88, NXN, OCLN, OGFR, OLA1, OPA1, OSBP, OSGEP, OSTF1, OTUB1, OXSR1, P2RY2, P4HB, PA2G4, PABPC1, PABPC4, PACSIN2, PACSIN3, PAFAH1B1, PAFAH1B2, PAFAH1B3, PAICS
- PAK2, PAK4, PALD1, PALM, PALS1, PALS2, PANX1, PAPSS1, PARD6B, PARK7, PARP1, PARP4, PARP9, PARVA, PARVB, PATJ, PATL1, PCBP1, PCBP2, PCMT1, PCNA, PCYOX1, PCYT2, PDCD2L, PDCD4, PDCD6, PDCD6IP, PDHA1, PDIA3, PDIA4, PDIA5, PDIA6, PDLIM1, PDLIM5, PDXK, PEBP1, PECAM1, PEF1, PELI1, PELI2, PELP1, PEPD, PFAS, PFKL, PFKM, PFKP, PGAM1, PGD, PGK1, PGLS
- PGM1, PGM2L1, PGM3, PGM5, PGRMC1, PHACTR4, PHB1, PHB2, PHGDH, PHLDA1, PI4K2A, PI4KA, PICALM, PIK3C2A, PIK3R1, PIP4K2A, PIP4K2C, PIP4P1, PIP5K1A, PITPNA, PITPNB, PKM, PKN2, PKP3, PKP4, PLAA, PLBD2, PLCB3, PLCD3, PLD1, PLD3, PLEC, PLEK, PLIN3, PLPP3, PLS1, PLS3, PLSCR1, PLXNA1, PLXNA4, PLXNB1, PLXNB2, PLXND1, PM20D2, PMVK, PNN, PNP, PNPLA1, PODXL, POLR1C
- POLR2A, POLR2B, POLR2H, POR, POTEE, POTEI, PPA1, PPA2, PPAT, PPFIBP1, PPIA, PPIB, PPID, PPL, PPM1A, PPM1B, PPM1G, PPP1CA, PPP1CB, PPP1CC, PPP1R7, PPP2CA, PPP2R1A, PPP2R1B, PPP2R2A, PPP2R5C, PPP3CA, PPP6C, PPT1, PRCP, PRDX1, PRDX2, PRDX4, PRDX5, PRDX6, PREP, PRKAA1, PRKACA, PRKACB, PRKAG1, PRKAG2, PRKAR1A, PRKAR2A, PRKCA, PRKCB, PRKCI, PRKCSH, PRKDC, PRKRA, PRMT5
- PROCR, PROM1, PRPF19, PRPF31, PRPF6, PRPF8, PRPS1, PRSS8, PSAP, PSAT1, PSMA1, PSMA2, PSMA3, PSMA4, PSMA5, PSMA6, PSMA7, PSMB1, PSMB2, PSMB3, PSMB4, PSMB5, PSMB6, PSMB7, PSMC1, PSMC2, PSMC3, PSMC4, PSMC5, PSMD1, PSMD10, PSMD11, PSMD12, PSMD13, PSMD14, PSMD2, PSMD3, PSMD4, PSMD5, PSMD6, PSMD7, PSME1, PSMG1, PSMG2, PSPC1, PSPH, PTBP1, PTGES2, PTGFRN, PTGR1
- PTGR2, PTK7, PTP4A1, PTP4A2, PTPN11, PTPN2, PTPN23, PTPRA, PTPRC, PTPRF, PTPRG, PTPRJ, PTPRK, PTPRS, PTRH2, PTTG1IP, PUM3, PURA, PVR, PXDN, PXN, PYGB, PYGL, QPRT, QSOX2, RAB10, RAB11B, RAB11FIP1, RAB12, RAB13, RAB14, RAB18, RAB1A, RAB1B, RAB21, RAB22A, RAB23, RAB25, RAB2A, RAB2B, RAB32, RAB33B, RAB34, RAB35, RAB3B, RAB3D, RAB43, RAB4A, RAB5A, RAB5B
- RAB5C, RAB6A, RAB6B, RAB7A, RAB8A, RAB8B, RAB9A, RABGAP1, RAC1, RAC2, RAC3, RACGAP1, RACK1, RAD23B, RAD50, RAE1, RAI14, RALA, RALGAPB, RALY, RAN, RANBP1, RANBP2, RANBP3, RANGAP1, RAP1A, RAP1B, RAP1GDS1, RAP2A, RAP2B, RAP2C, RARS1, RBBP4, RBBP7, RBM12, RBM4, RBMX, RCC1, RCC2, RCN1, RDH11, RDX, RECQL, RELL1, RFC3, RFC5, RFFL, RGS20, RHBDF1, RHEB
- RHOA, RHOB, RHOC, RHOF, RHOG, RHPN2, RIC8A, RICTOR, RNH1, RNPEP, ROCK2, ROR1, RP2, RPA1, RPL10, RPL10A, RPL10L, RPL11, RPL12, RPL13, RPL13A, RPL15, RPL17, RPL18, RPL18A, RPL19, RPL23A, RPL24, RPL26L1, RPL27, RPL27A, RPL28, RPL3, RPL4, RPL5, RPL7, RPL7A, RPL8, RPLP0, RPLP2, RPN1, RPN2, RPS10, RPS11, RPS13, RPS14, RPS15, RPS16, RPS17, RPS18
- RPS2, RPS24, RPS25, RPS27A, RPS3, RPS3A, RPS4X, RPS5, RPS6, RPS6KA1, RPS6KA3, RPS7, RPS8, RPS9, RRAGA, RRAGC, RRAS, RRM1, RRS1, RSL1D1, RSU1, RTCA, RTCB, RTKN, RTN4, RTRAF, RUVBL1, RUVBL2, RYR1, SAE1, SAP18, SAR1A, SAR1B, SARS1, SART3, SBDS, SCAMP1, SCAMP2, SCAMP3, SCAMP4, SCARB1, SCARB2, SCCPDH, SCIN, SCRIB, SCRN2, SCYL2, SDCBP, SDF4, SDHA
- SEC16A, SEC22B, SEC23A, SEC23B, SEC23IP, SEC24A, SEC24B, SEC24C, SEC31A, SEMA3C, SERBP1, SERINC1, SERPINB1, SERPINB6, SERPINC1, SERPINH1, SET, SF3A1, SF3A2, SF3A3, SF3B1, SF3B2, SF3B3, SFN, SFPQ, SFT2D2, SGPL1, SGTA, SH3BP4, SH3GL1, SH3GLB1, SHISA2, SHMT1, SHMT2, SHOC2, SHPK, SHTN1, SKIC2, SKIC3, SKIC8, SKP1, SLC12A2, SLC12A4, SLC12A5, SLC12A6, SLC12A7, SLC12A9, SLC16A1, SLC16A10, SLC16A3
- SLC19A1, SLC1A3, SLC1A4, SLC1A5, SLC20A2, SLC25A3, SLC25A5, SLC25A6, SLC26A2, SLC26A6, SLC29A1, SLC2A1, SLC2A12, SLC30A1, SLC34A2, SLC35B2, SLC38A1, SLC38A2, SLC39A10, SLC39A14, SLC39A4, SLC39A6, SLC39A9, SLC3A2, SLC44A1, SLC44A2, SLC46A1, SLC4A11, SLC4A2, SLC4A7, SLC6A6, SLC6A9, SLC7A1, SLC7A11, SLC7A2, SLC7A5, SLC7A8, SLC8A1, SLC9A1, SLCO4A1, SLK, SLTM, SMAD5, SMARCA5, SMARCB1, SMARCC1, SMARCC2, SMARCE1, SMC1A, SMC2
- SMC3, SMC4, SMN1, SMPDL3B, SMS, SNAP23, SNAP25, SNAP29, SND1, SNRNP200, SNRNP70, SNRPA, SNRPB, SNRPB2, SNTB1, SNTB2, SNX1, SNX18, SNX2, SNX27, SNX3, SNX5, SNX6, SNX9, SOD1, SORCS2, SORD, SORL1, SORT1, SPAG1, SPAST, SPECC1, SPINT2, SPON1, SPP1, SPPL2A, SPR, SPRY1, SPRYD7, SPTAN1, SPTBN1, SPTBN2, SPTLC1, SQSTM1, SRA1, SRC, SRGAP1, SRGAP2, SRI, SRM
- SRP54, SRP68, SRP72, SRPRB, SRRM2, SRRT, SRSF1, SRSF2, SRSF3, SRSF4, SRSF6, SRSF7, SRSF9, SSB, SSR4, SSRP1, ST13, ST14, STAM, STAM2, STAT1, STAT3, STAU1, STIP1, STK10, STK24, STK26, STMN1, STOM, STOML2, STON2, STUB1, STX10, STX12, STX16, STX2, STX3, STX4, STX6, STX7, STX8, STXBP3, STXBP6, SUCLG2, SUGT1, SULT1A1, SUPT16H, SUPT5H, SURF4, SUSD2
- SYMPK, SYNCRIP, SYNE2, SYNGR2, SYPL1, TACSTD2, TAGLN2, TALDO1, TANC1, TAOK1, TARDBP, TARS1, TBC1D10B, TBCB, TBCD, TBCE, TCAF1, TCEA1, TCIRG1, TCOF1, TCP1, TENM3, TEP1, TES, TFRC, TGFBR2, TGM2, TGOLN2, THBS1, THOC1, THOP1, THRAP3, TIMM50, TIPRL, TJP1, TJP2, TKFC, TKT, TLN1, TLN2, TM9SF2, TM9SF3, TM9SF4, TMBIM1, TMED10, TMED2, TMED4, TMED5, TMED9, TMEM100
- TMEM109, TMEM117, TMEM165, TMEM192, TMEM237, TMEM30A, TMEM30B, TMEM33, TMEM43, TMEM63B, TMEM87A, TMEM87B, TMEM9, TMEM94, TMOD2, TMOD3, TMPO, TMPRSS4, TNFAIP2, TNFRSF10A, TNFRSF10B, TNFRSF11B, TNIK, TNPO1, TNPO3, TOLLIP, TOM1L1, TOM1L2, TOMM22, TOMM40, TOMM70, TOP1, TOP2B, TP53RK, TPBG, TPCN1, TPD52L2, TPI1, TPM1, TPM2, TPM3, TPM4, TPMT, TPP1, TPP2, TRA2B, TRAF4, TRAPPC3, TRHDE, TRIM25
- TRIM28, TRIOBP, TRIP10, TRIP13, TRIP6, TRPC6, TRPM4, TSG101, TSHR, TSN, TSNAX, TSPAN14, TSPAN15, TSPAN4, TSPAN6, TSPAN9, TTC7A, TTC7B, TTLL12, TTN, TTYH3, TUBA1A, TUBA1C, TUBA4A, TUBB1, TUBB2A, TUBB2B, TUBB3, TUBB4A, TUBB4B, TUBB6, TUBG1, TUBGCP2, TUFM, TWF1, TWF2, TXNDC5, TXNL1, TXNRD1, TYK2, U2AF2, U2SURP, UBA1, UBA2, UBA5, UBA6, UBB, UBE2K, UBE2O, UBE2V1
- UBE2Z, UBE4A, UBQLN1, UBQLN2, UBR4, UBTD1, UBTD2, UBXN1, UCHL1, UCHL5, UEVLD, UGCG, UGDH, UGGT1, UGP2, UMPS, UNC45A, UPF1, UPK1B, UPK3BL1, UQCRC2, URB1, UROD, USO1, USP14, USP46, USP5, USP7, USP9X, UTRN, UXS1, VAC14, VAMP3, VAMP7, VANGL1, VAPA, VAPB, VARS1, VASP, VAT1, VBP1, VCL, VCP, VDAC1, VDAC2, VDAC3, VIM, VMA22, VPS25, VPS26A
- VPS26B, VPS28, VPS29, VPS35, VPS36, VPS37B, VPS37C, VPS45, VPS4A, VPS4B, VPS51, VTA1, VTI1A, VTI1B, VTN, VWA1, WARS1, WASF2, WASHC4, WASHC5, WDR1, WDR11, WDR18, WDR33, WDR4, WDR48, WDR77, WDR82, XPNPEP1, XPO1, XPO5, XPO7, XPOT, XPR1, XRCC5, XRCC6, XRN2, YARS1, YBX1, YBX3, YES1, YIF1B, YIPF2, YIPF6, YKT6, YWHAB, YWHAE, YWHAG, YWHAH, YWHAQ
- YWHAZ, ZC3HAV1, ZC3HAV1L, ZDHHC13, ZDHHC18, ZDHHC20, ZDHHC5, ZYX

Category: Ovarian cancer cells